1-Methyl-3-isobutylxanthine (part 21 of 34)
Homo sapiens, Comparative Toxicogenomics Database, MeSH D015056

- [INS protein co-treated with Dexamethasone co-treated with 1-Methyl-3-isobutylxanthine co-treated with Indomethacin co-treated with bisphenol F] results in decreased expression of L3MBTL1 mRNA (PMID 28628672)
- [INS protein co-treated with Dexamethasone co-treated with 1-Methyl-3-isobutylxanthine co-treated with Indomethacin co-treated with bisphenol F] results in decreased expression of L3MBTL2 mRNA (PMID 28628672)
- [INS protein co-treated with Dexamethasone co-treated with 1-Methyl-3-isobutylxanthine co-treated with Indomethacin co-treated with bisphenol F] results in decreased expression of LAMA1 mRNA (PMID 28628672)
- [INS protein co-treated with Dexamethasone co-treated with 1-Methyl-3-isobutylxanthine co-treated with Indomethacin co-treated with bisphenol F] results in decreased expression of LAMA5 mRNA (PMID 28628672)
- [INS protein co-treated with Dexamethasone co-treated with 1-Methyl-3-isobutylxanthine co-treated with Indomethacin co-treated with bisphenol F] results in decreased expression of LARP1 mRNA (PMID 28628672)
- [INS protein co-treated with Dexamethasone co-treated with 1-Methyl-3-isobutylxanthine co-treated with Indomethacin co-treated with bisphenol F] results in decreased expression of LASP1 mRNA (PMID 28628672)
- [INS protein co-treated with Dexamethasone co-treated with 1-Methyl-3-isobutylxanthine co-treated with Indomethacin co-treated with bisphenol F] results in decreased expression of LAT mRNA (PMID 28628672)
- [INS protein co-treated with Dexamethasone co-treated with 1-Methyl-3-isobutylxanthine co-treated with Indomethacin co-treated with bisphenol F] results in decreased expression of LDLRAP1 mRNA (PMID 28628672)
- [INS protein co-treated with Dexamethasone co-treated with 1-Methyl-3-isobutylxanthine co-treated with Indomethacin co-treated with bisphenol F] results in decreased expression of LGMN mRNA (PMID 28628672)
- [INS protein co-treated with Dexamethasone co-treated with 1-Methyl-3-isobutylxanthine co-treated with Indomethacin co-treated with bisphenol F] results in decreased expression of LIAS mRNA (PMID 28628672)
- [INS protein co-treated with Dexamethasone co-treated with 1-Methyl-3-isobutylxanthine co-treated with Indomethacin co-treated with bisphenol F] results in decreased expression of LIG3 mRNA (PMID 28628672)
- [INS protein co-treated with Dexamethasone co-treated with 1-Methyl-3-isobutylxanthine co-treated with Indomethacin co-treated with bisphenol F] results in decreased expression of LINC00312 mRNA (PMID 28628672)
- [INS protein co-treated with Dexamethasone co-treated with 1-Methyl-3-isobutylxanthine co-treated with Indomethacin co-treated with bisphenol F] results in decreased expression of LINC01000 mRNA (PMID 28628672)
- [INS protein co-treated with Dexamethasone co-treated with 1-Methyl-3-isobutylxanthine co-treated with Indomethacin co-treated with bisphenol F] results in decreased expression of LMAN2 mRNA (PMID 28628672)
- [INS protein co-treated with Dexamethasone co-treated with 1-Methyl-3-isobutylxanthine co-treated with Indomethacin co-treated with bisphenol F] results in decreased expression of LMBR1L mRNA (PMID 28628672)
- [INS protein co-treated with Dexamethasone co-treated with 1-Methyl-3-isobutylxanthine co-treated with Indomethacin co-treated with bisphenol F] results in decreased expression of LOXL4 mRNA (PMID 28628672)
- [INS protein co-treated with Dexamethasone co-treated with 1-Methyl-3-isobutylxanthine co-treated with Indomethacin co-treated with bisphenol F] results in decreased expression of LPXN mRNA (PMID 28628672)
- [INS protein co-treated with Dexamethasone co-treated with 1-Methyl-3-isobutylxanthine co-treated with Indomethacin co-treated with bisphenol F] results in decreased expression of LRIG1 mRNA (PMID 28628672)
- [INS protein co-treated with Dexamethasone co-treated with 1-Methyl-3-isobutylxanthine co-treated with Indomethacin co-treated with bisphenol F] results in decreased expression of LRP1 mRNA (PMID 28628672)
- [INS protein co-treated with Dexamethasone co-treated with 1-Methyl-3-isobutylxanthine co-treated with Indomethacin co-treated with bisphenol F] results in decreased expression of LRPAP1 mRNA (PMID 28628672)
- [INS protein co-treated with Dexamethasone co-treated with 1-Methyl-3-isobutylxanthine co-treated with Indomethacin co-treated with bisphenol F] results in decreased expression of LRPPRC mRNA (PMID 28628672)
- [INS protein co-treated with Dexamethasone co-treated with 1-Methyl-3-isobutylxanthine co-treated with Indomethacin co-treated with bisphenol F] results in decreased expression of LRRC37A2 mRNA (PMID 28628672)
- [INS protein co-treated with Dexamethasone co-treated with 1-Methyl-3-isobutylxanthine co-treated with Indomethacin co-treated with bisphenol F] results in decreased expression of LRRC59 mRNA (PMID 28628672)
- [INS protein co-treated with Dexamethasone co-treated with 1-Methyl-3-isobutylxanthine co-treated with Indomethacin co-treated with bisphenol F] results in decreased expression of LTBP1 mRNA (PMID 28628672)
- [INS protein co-treated with Dexamethasone co-treated with 1-Methyl-3-isobutylxanthine co-treated with Indomethacin co-treated with bisphenol F] results in decreased expression of LUC7L mRNA (PMID 28628672)
- [INS protein co-treated with Dexamethasone co-treated with 1-Methyl-3-isobutylxanthine co-treated with Indomethacin co-treated with bisphenol F] results in decreased expression of LY6K mRNA (PMID 28628672)
- [INS protein co-treated with Dexamethasone co-treated with 1-Methyl-3-isobutylxanthine co-treated with Indomethacin co-treated with bisphenol F] results in decreased expression of MADD mRNA (PMID 28628672)
- [INS protein co-treated with Dexamethasone co-treated with 1-Methyl-3-isobutylxanthine co-treated with Indomethacin co-treated with bisphenol F] results in decreased expression of MAGED2 mRNA (PMID 28628672)
- [INS protein co-treated with Dexamethasone co-treated with 1-Methyl-3-isobutylxanthine co-treated with Indomethacin co-treated with bisphenol F] results in decreased expression of MAN1B1 mRNA (PMID 28628672)
- [INS protein co-treated with Dexamethasone co-treated with 1-Methyl-3-isobutylxanthine co-treated with Indomethacin co-treated with bisphenol F] results in decreased expression of MAP3K12 mRNA (PMID 28628672)
- [INS protein co-treated with Dexamethasone co-treated with 1-Methyl-3-isobutylxanthine co-treated with Indomethacin co-treated with bisphenol F] results in decreased expression of MAP3K14 mRNA (PMID 28628672)
- [INS protein co-treated with Dexamethasone co-treated with 1-Methyl-3-isobutylxanthine co-treated with Indomethacin co-treated with bisphenol F] results in decreased expression of MAP3K6 mRNA (PMID 28628672)
- [INS protein co-treated with Dexamethasone co-treated with 1-Methyl-3-isobutylxanthine co-treated with Indomethacin co-treated with bisphenol F] results in decreased expression of MAP4 mRNA (PMID 28628672)
- [INS protein co-treated with Dexamethasone co-treated with 1-Methyl-3-isobutylxanthine co-treated with Indomethacin co-treated with bisphenol F] results in decreased expression of MARCHF5 mRNA (PMID 28628672)
- [INS protein co-treated with Dexamethasone co-treated with 1-Methyl-3-isobutylxanthine co-treated with Indomethacin co-treated with bisphenol F] results in decreased expression of MCFD2 mRNA (PMID 28628672)
- [INS protein co-treated with Dexamethasone co-treated with 1-Methyl-3-isobutylxanthine co-treated with Indomethacin co-treated with bisphenol F] results in decreased expression of MCM2 mRNA (PMID 28628672)
- [INS protein co-treated with Dexamethasone co-treated with 1-Methyl-3-isobutylxanthine co-treated with Indomethacin co-treated with bisphenol F] results in decreased expression of MCOLN1 mRNA (PMID 28628672)
- [INS protein co-treated with Dexamethasone co-treated with 1-Methyl-3-isobutylxanthine co-treated with Indomethacin co-treated with bisphenol F] results in decreased expression of MDN1 mRNA (PMID 28628672)
- [INS protein co-treated with Dexamethasone co-treated with 1-Methyl-3-isobutylxanthine co-treated with Indomethacin co-treated with bisphenol F] results in decreased expression of MEAF6 mRNA (PMID 28628672)
- [INS protein co-treated with Dexamethasone co-treated with 1-Methyl-3-isobutylxanthine co-treated with Indomethacin co-treated with bisphenol F] results in decreased expression of MED12 mRNA (PMID 28628672)
- [INS protein co-treated with Dexamethasone co-treated with 1-Methyl-3-isobutylxanthine co-treated with Indomethacin co-treated with bisphenol F] results in decreased expression of METRNL mRNA (PMID 28628672)
- [INS protein co-treated with Dexamethasone co-treated with 1-Methyl-3-isobutylxanthine co-treated with Indomethacin co-treated with bisphenol F] results in decreased expression of METTL23 mRNA (PMID 28628672)
- [INS protein co-treated with Dexamethasone co-treated with 1-Methyl-3-isobutylxanthine co-treated with Indomethacin co-treated with bisphenol F] results in decreased expression of MGRN1 mRNA (PMID 28628672)
- [INS protein co-treated with Dexamethasone co-treated with 1-Methyl-3-isobutylxanthine co-treated with Indomethacin co-treated with bisphenol F] results in decreased expression of MICAL1 mRNA (PMID 28628672)
- [INS protein co-treated with Dexamethasone co-treated with 1-Methyl-3-isobutylxanthine co-treated with Indomethacin co-treated with bisphenol F] results in decreased expression of MICALL2 mRNA (PMID 28628672)
- [INS protein co-treated with Dexamethasone co-treated with 1-Methyl-3-isobutylxanthine co-treated with Indomethacin co-treated with bisphenol F] results in decreased expression of MIPEP mRNA (PMID 28628672)
- [INS protein co-treated with Dexamethasone co-treated with 1-Methyl-3-isobutylxanthine co-treated with Indomethacin co-treated with bisphenol F] results in decreased expression of MLKL mRNA (PMID 28628672)
- [INS protein co-treated with Dexamethasone co-treated with 1-Methyl-3-isobutylxanthine co-treated with Indomethacin co-treated with bisphenol F] results in decreased expression of MLXIP mRNA (PMID 28628672)
- [INS protein co-treated with Dexamethasone co-treated with 1-Methyl-3-isobutylxanthine co-treated with Indomethacin co-treated with bisphenol F] results in decreased expression of MMP19 mRNA (PMID 28628672)
- [INS protein co-treated with Dexamethasone co-treated with 1-Methyl-3-isobutylxanthine co-treated with Indomethacin co-treated with bisphenol F] results in decreased expression of MORC2-AS1 mRNA (PMID 28628672)
- [INS protein co-treated with Dexamethasone co-treated with 1-Methyl-3-isobutylxanthine co-treated with Indomethacin co-treated with bisphenol F] results in decreased expression of MORC2 mRNA (PMID 28628672)
- [INS protein co-treated with Dexamethasone co-treated with 1-Methyl-3-isobutylxanthine co-treated with Indomethacin co-treated with bisphenol F] results in decreased expression of MOSMO mRNA (PMID 28628672)
- [INS protein co-treated with Dexamethasone co-treated with 1-Methyl-3-isobutylxanthine co-treated with Indomethacin co-treated with bisphenol F] results in decreased expression of MPDZ mRNA (PMID 28628672)
- [INS protein co-treated with Dexamethasone co-treated with 1-Methyl-3-isobutylxanthine co-treated with Indomethacin co-treated with bisphenol F] results in decreased expression of MRFAP1 mRNA (PMID 28628672)
- [INS protein co-treated with Dexamethasone co-treated with 1-Methyl-3-isobutylxanthine co-treated with Indomethacin co-treated with bisphenol F] results in decreased expression of MRPL52 mRNA (PMID 28628672)
- [INS protein co-treated with Dexamethasone co-treated with 1-Methyl-3-isobutylxanthine co-treated with Indomethacin co-treated with bisphenol F] results in decreased expression of MRPS5 mRNA (PMID 28628672)
- [INS protein co-treated with Dexamethasone co-treated with 1-Methyl-3-isobutylxanthine co-treated with Indomethacin co-treated with bisphenol F] results in decreased expression of MXRA7 mRNA (PMID 28628672)
- [INS protein co-treated with Dexamethasone co-treated with 1-Methyl-3-isobutylxanthine co-treated with Indomethacin co-treated with bisphenol F] results in decreased expression of MYBL2 mRNA (PMID 28628672)
- [INS protein co-treated with Dexamethasone co-treated with 1-Methyl-3-isobutylxanthine co-treated with Indomethacin co-treated with bisphenol F] results in decreased expression of MYO1C mRNA (PMID 28628672)
- [INS protein co-treated with Dexamethasone co-treated with 1-Methyl-3-isobutylxanthine co-treated with Indomethacin co-treated with bisphenol F] results in decreased expression of MYO5A mRNA (PMID 28628672)
- [INS protein co-treated with Dexamethasone co-treated with 1-Methyl-3-isobutylxanthine co-treated with Indomethacin co-treated with bisphenol F] results in decreased expression of MYOF mRNA (PMID 28628672)
- [INS protein co-treated with Dexamethasone co-treated with 1-Methyl-3-isobutylxanthine co-treated with Indomethacin co-treated with bisphenol F] results in decreased expression of MYPN mRNA (PMID 28628672)
- [INS protein co-treated with Dexamethasone co-treated with 1-Methyl-3-isobutylxanthine co-treated with Indomethacin co-treated with bisphenol F] results in decreased expression of NAA40 mRNA (PMID 28628672)
- [INS protein co-treated with Dexamethasone co-treated with 1-Methyl-3-isobutylxanthine co-treated with Indomethacin co-treated with bisphenol F] results in decreased expression of NAT9 mRNA (PMID 28628672)
- [INS protein co-treated with Dexamethasone co-treated with 1-Methyl-3-isobutylxanthine co-treated with Indomethacin co-treated with bisphenol F] results in decreased expression of NAV1 mRNA (PMID 28628672)
- [INS protein co-treated with Dexamethasone co-treated with 1-Methyl-3-isobutylxanthine co-treated with Indomethacin co-treated with bisphenol F] results in decreased expression of NAV2 mRNA (PMID 28628672)
- [INS protein co-treated with Dexamethasone co-treated with 1-Methyl-3-isobutylxanthine co-treated with Indomethacin co-treated with bisphenol F] results in decreased expression of NBPF10 mRNA (PMID 28628672)
- [INS protein co-treated with Dexamethasone co-treated with 1-Methyl-3-isobutylxanthine co-treated with Indomethacin co-treated with bisphenol F] results in decreased expression of NBPF14 mRNA (PMID 28628672)
- [INS protein co-treated with Dexamethasone co-treated with 1-Methyl-3-isobutylxanthine co-treated with Indomethacin co-treated with bisphenol F] results in decreased expression of NBPF3 mRNA (PMID 28628672)
- [INS protein co-treated with Dexamethasone co-treated with 1-Methyl-3-isobutylxanthine co-treated with Indomethacin co-treated with bisphenol F] results in decreased expression of NCOA3 mRNA (PMID 28628672)
- [INS protein co-treated with Dexamethasone co-treated with 1-Methyl-3-isobutylxanthine co-treated with Indomethacin co-treated with bisphenol F] results in decreased expression of NCOR2 mRNA (PMID 28628672)
- [INS protein co-treated with Dexamethasone co-treated with 1-Methyl-3-isobutylxanthine co-treated with Indomethacin co-treated with bisphenol F] results in decreased expression of NFAT5 mRNA (PMID 28628672)
- [INS protein co-treated with Dexamethasone co-treated with 1-Methyl-3-isobutylxanthine co-treated with Indomethacin co-treated with bisphenol F] results in decreased expression of NGRN mRNA (PMID 28628672)
- [INS protein co-treated with Dexamethasone co-treated with 1-Methyl-3-isobutylxanthine co-treated with Indomethacin co-treated with bisphenol F] results in decreased expression of NINL mRNA (PMID 28628672)
- [INS protein co-treated with Dexamethasone co-treated with 1-Methyl-3-isobutylxanthine co-treated with Indomethacin co-treated with bisphenol F] results in decreased expression of NISCH mRNA (PMID 28628672)
- [INS protein co-treated with Dexamethasone co-treated with 1-Methyl-3-isobutylxanthine co-treated with Indomethacin co-treated with bisphenol F] results in decreased expression of NMRAL2P mRNA (PMID 28628672)
- [INS protein co-treated with Dexamethasone co-treated with 1-Methyl-3-isobutylxanthine co-treated with Indomethacin co-treated with bisphenol F] results in decreased expression of NOC3L mRNA (PMID 28628672)
- [INS protein co-treated with Dexamethasone co-treated with 1-Methyl-3-isobutylxanthine co-treated with Indomethacin co-treated with bisphenol F] results in decreased expression of NOL11 mRNA (PMID 28628672)
- [INS protein co-treated with Dexamethasone co-treated with 1-Methyl-3-isobutylxanthine co-treated with Indomethacin co-treated with bisphenol F] results in decreased expression of NOL6 mRNA (PMID 28628672)
- [INS protein co-treated with Dexamethasone co-treated with 1-Methyl-3-isobutylxanthine co-treated with Indomethacin co-treated with bisphenol F] results in decreased expression of NOL8 mRNA (PMID 28628672)
- [INS protein co-treated with Dexamethasone co-treated with 1-Methyl-3-isobutylxanthine co-treated with Indomethacin co-treated with bisphenol F] results in decreased expression of NOMO1 mRNA (PMID 28628672)
- [INS protein co-treated with Dexamethasone co-treated with 1-Methyl-3-isobutylxanthine co-treated with Indomethacin co-treated with bisphenol F] results in decreased expression of NOP2 mRNA (PMID 28628672)
- [INS protein co-treated with Dexamethasone co-treated with 1-Methyl-3-isobutylxanthine co-treated with Indomethacin co-treated with bisphenol F] results in decreased expression of NOP56P2 mRNA (PMID 28628672)
- [INS protein co-treated with Dexamethasone co-treated with 1-Methyl-3-isobutylxanthine co-treated with Indomethacin co-treated with bisphenol F] results in decreased expression of NOTCH2 mRNA (PMID 28628672)
- [INS protein co-treated with Dexamethasone co-treated with 1-Methyl-3-isobutylxanthine co-treated with Indomethacin co-treated with bisphenol F] results in decreased expression of NOTCH2NLA mRNA (PMID 28628672)
- [INS protein co-treated with Dexamethasone co-treated with 1-Methyl-3-isobutylxanthine co-treated with Indomethacin co-treated with bisphenol F] results in decreased expression of NPC1 mRNA (PMID 28628672)
- [INS protein co-treated with Dexamethasone co-treated with 1-Methyl-3-isobutylxanthine co-treated with Indomethacin co-treated with bisphenol F] results in decreased expression of NPIPA1 mRNA (PMID 28628672)
- [INS protein co-treated with Dexamethasone co-treated with 1-Methyl-3-isobutylxanthine co-treated with Indomethacin co-treated with bisphenol F] results in decreased expression of NPIPB15 mRNA (PMID 28628672)
- [INS protein co-treated with Dexamethasone co-treated with 1-Methyl-3-isobutylxanthine co-treated with Indomethacin co-treated with bisphenol F] results in decreased expression of NPIPB1P mRNA (PMID 28628672)
- [INS protein co-treated with Dexamethasone co-treated with 1-Methyl-3-isobutylxanthine co-treated with Indomethacin co-treated with bisphenol F] results in decreased expression of NPIPB3 mRNA (PMID 28628672)
- [INS protein co-treated with Dexamethasone co-treated with 1-Methyl-3-isobutylxanthine co-treated with Indomethacin co-treated with bisphenol F] results in decreased expression of NPIPB5 mRNA (PMID 28628672)
- [INS protein co-treated with Dexamethasone co-treated with 1-Methyl-3-isobutylxanthine co-treated with Indomethacin co-treated with bisphenol F] results in decreased expression of NPIPB7 mRNA (PMID 28628672)
- [INS protein co-treated with Dexamethasone co-treated with 1-Methyl-3-isobutylxanthine co-treated with Indomethacin co-treated with bisphenol F] results in decreased expression of NPM1P8 mRNA (PMID 28628672)
- [INS protein co-treated with Dexamethasone co-treated with 1-Methyl-3-isobutylxanthine co-treated with Indomethacin co-treated with bisphenol F] results in decreased expression of NRBP2 mRNA (PMID 28628672)
- [INS protein co-treated with Dexamethasone co-treated with 1-Methyl-3-isobutylxanthine co-treated with Indomethacin co-treated with bisphenol F] results in decreased expression of NSUN5 mRNA (PMID 28628672)
- [INS protein co-treated with Dexamethasone co-treated with 1-Methyl-3-isobutylxanthine co-treated with Indomethacin co-treated with bisphenol F] results in decreased expression of NSUN5P1 mRNA (PMID 28628672)
- [INS protein co-treated with Dexamethasone co-treated with 1-Methyl-3-isobutylxanthine co-treated with Indomethacin co-treated with bisphenol F] results in decreased expression of NUDT19 mRNA (PMID 28628672)
- [INS protein co-treated with Dexamethasone co-treated with 1-Methyl-3-isobutylxanthine co-treated with Indomethacin co-treated with bisphenol F] results in decreased expression of NXF1 mRNA (PMID 28628672)
- [INS protein co-treated with Dexamethasone co-treated with 1-Methyl-3-isobutylxanthine co-treated with Indomethacin co-treated with bisphenol F] results in decreased expression of OBSL1 mRNA (PMID 28628672)
- [INS protein co-treated with Dexamethasone co-treated with 1-Methyl-3-isobutylxanthine co-treated with Indomethacin co-treated with bisphenol F] results in decreased expression of ODF2 mRNA (PMID 28628672)
- [INS protein co-treated with Dexamethasone co-treated with 1-Methyl-3-isobutylxanthine co-treated with Indomethacin co-treated with bisphenol F] results in decreased expression of OGA mRNA (PMID 28628672)
- [INS protein co-treated with Dexamethasone co-treated with 1-Methyl-3-isobutylxanthine co-treated with Indomethacin co-treated with bisphenol F] results in decreased expression of OGG1 mRNA (PMID 28628672)
- [INS protein co-treated with Dexamethasone co-treated with 1-Methyl-3-isobutylxanthine co-treated with Indomethacin co-treated with bisphenol F] results in decreased expression of ORC6 mRNA (PMID 28628672)
- [INS protein co-treated with Dexamethasone co-treated with 1-Methyl-3-isobutylxanthine co-treated with Indomethacin co-treated with bisphenol F] results in decreased expression of PABPC1L mRNA (PMID 28628672)
- [INS protein co-treated with Dexamethasone co-treated with 1-Methyl-3-isobutylxanthine co-treated with Indomethacin co-treated with bisphenol F] results in decreased expression of PABPC1 mRNA (PMID 28628672)
- [INS protein co-treated with Dexamethasone co-treated with 1-Methyl-3-isobutylxanthine co-treated with Indomethacin co-treated with bisphenol F] results in decreased expression of PACSIN2 mRNA (PMID 28628672)
- [INS protein co-treated with Dexamethasone co-treated with 1-Methyl-3-isobutylxanthine co-treated with Indomethacin co-treated with bisphenol F] results in decreased expression of PALM2AKAP2 mRNA (PMID 28628672)
- [INS protein co-treated with Dexamethasone co-treated with 1-Methyl-3-isobutylxanthine co-treated with Indomethacin co-treated with bisphenol F] results in decreased expression of PAMR1 mRNA (PMID 28628672)
- [INS protein co-treated with Dexamethasone co-treated with 1-Methyl-3-isobutylxanthine co-treated with Indomethacin co-treated with bisphenol F] results in decreased expression of PCDHGA3 mRNA (PMID 28628672)
- [INS protein co-treated with Dexamethasone co-treated with 1-Methyl-3-isobutylxanthine co-treated with Indomethacin co-treated with bisphenol F] results in decreased expression of PDCD7 mRNA (PMID 28628672)
- [INS protein co-treated with Dexamethasone co-treated with 1-Methyl-3-isobutylxanthine co-treated with Indomethacin co-treated with bisphenol F] results in decreased expression of PDE4DIP mRNA (PMID 28628672)
- [INS protein co-treated with Dexamethasone co-treated with 1-Methyl-3-isobutylxanthine co-treated with Indomethacin co-treated with bisphenol F] results in decreased expression of PDXDC2P mRNA (PMID 28628672)
- [INS protein co-treated with Dexamethasone co-treated with 1-Methyl-3-isobutylxanthine co-treated with Indomethacin co-treated with bisphenol F] results in decreased expression of PDXK mRNA (PMID 28628672)
- [INS protein co-treated with Dexamethasone co-treated with 1-Methyl-3-isobutylxanthine co-treated with Indomethacin co-treated with bisphenol F] results in decreased expression of PES1 mRNA (PMID 28628672)
- [INS protein co-treated with Dexamethasone co-treated with 1-Methyl-3-isobutylxanthine co-treated with Indomethacin co-treated with bisphenol F] results in decreased expression of PFKP mRNA (PMID 28628672)
- [INS protein co-treated with Dexamethasone co-treated with 1-Methyl-3-isobutylxanthine co-treated with Indomethacin co-treated with bisphenol F] results in decreased expression of PGGHG mRNA (PMID 28628672)
- [INS protein co-treated with Dexamethasone co-treated with 1-Methyl-3-isobutylxanthine co-treated with Indomethacin co-treated with bisphenol F] results in decreased expression of PHB1P11 mRNA (PMID 28628672)
- [INS protein co-treated with Dexamethasone co-treated with 1-Methyl-3-isobutylxanthine co-treated with Indomethacin co-treated with bisphenol F] results in decreased expression of PHC2 mRNA (PMID 28628672)
- [INS protein co-treated with Dexamethasone co-treated with 1-Methyl-3-isobutylxanthine co-treated with Indomethacin co-treated with bisphenol F] results in decreased expression of PHLDB1 mRNA (PMID 28628672)
- [INS protein co-treated with Dexamethasone co-treated with 1-Methyl-3-isobutylxanthine co-treated with Indomethacin co-treated with bisphenol F] results in decreased expression of PHLDB3 mRNA (PMID 28628672)
- [INS protein co-treated with Dexamethasone co-treated with 1-Methyl-3-isobutylxanthine co-treated with Indomethacin co-treated with bisphenol F] results in decreased expression of PHLPP2 mRNA (PMID 28628672)
- [INS protein co-treated with Dexamethasone co-treated with 1-Methyl-3-isobutylxanthine co-treated with Indomethacin co-treated with bisphenol F] results in decreased expression of PI4KA mRNA (PMID 28628672)
- [INS protein co-treated with Dexamethasone co-treated with 1-Methyl-3-isobutylxanthine co-treated with Indomethacin co-treated with bisphenol F] results in decreased expression of PITPNM1 mRNA (PMID 28628672)
- [INS protein co-treated with Dexamethasone co-treated with 1-Methyl-3-isobutylxanthine co-treated with Indomethacin co-treated with bisphenol F] results in decreased expression of PITRM1 mRNA (PMID 28628672)
- [INS protein co-treated with Dexamethasone co-treated with 1-Methyl-3-isobutylxanthine co-treated with Indomethacin co-treated with bisphenol F] results in decreased expression of PKD1L2 mRNA (PMID 28628672)
- [INS protein co-treated with Dexamethasone co-treated with 1-Methyl-3-isobutylxanthine co-treated with Indomethacin co-treated with bisphenol F] results in decreased expression of PKD1 mRNA (PMID 28628672)
- [INS protein co-treated with Dexamethasone co-treated with 1-Methyl-3-isobutylxanthine co-treated with Indomethacin co-treated with bisphenol F] results in decreased expression of PLAGL1 mRNA (PMID 28628672)
- [INS protein co-treated with Dexamethasone co-treated with 1-Methyl-3-isobutylxanthine co-treated with Indomethacin co-treated with bisphenol F] results in decreased expression of PLCB1 mRNA (PMID 28628672)
- [INS protein co-treated with Dexamethasone co-treated with 1-Methyl-3-isobutylxanthine co-treated with Indomethacin co-treated with bisphenol F] results in decreased expression of PLCH2 mRNA (PMID 28628672)
- [INS protein co-treated with Dexamethasone co-treated with 1-Methyl-3-isobutylxanthine co-treated with Indomethacin co-treated with bisphenol F] results in decreased expression of PLEC mRNA (PMID 28628672)
- [INS protein co-treated with Dexamethasone co-treated with 1-Methyl-3-isobutylxanthine co-treated with Indomethacin co-treated with bisphenol F] results in decreased expression of PLXNA1 mRNA (PMID 28628672)
- [INS protein co-treated with Dexamethasone co-treated with 1-Methyl-3-isobutylxanthine co-treated with Indomethacin co-treated with bisphenol F] results in decreased expression of PLXNA4 mRNA (PMID 28628672)
- [INS protein co-treated with Dexamethasone co-treated with 1-Methyl-3-isobutylxanthine co-treated with Indomethacin co-treated with bisphenol F] results in decreased expression of PLXNB1 mRNA (PMID 28628672)
- [INS protein co-treated with Dexamethasone co-treated with 1-Methyl-3-isobutylxanthine co-treated with Indomethacin co-treated with bisphenol F] results in decreased expression of PMPCA mRNA (PMID 28628672)
- [INS protein co-treated with Dexamethasone co-treated with 1-Methyl-3-isobutylxanthine co-treated with Indomethacin co-treated with bisphenol F] results in decreased expression of PMS1 mRNA (PMID 28628672)
- [INS protein co-treated with Dexamethasone co-treated with 1-Methyl-3-isobutylxanthine co-treated with Indomethacin co-treated with bisphenol F] results in decreased expression of PMS2P9 mRNA (PMID 28628672)
- [INS protein co-treated with Dexamethasone co-treated with 1-Methyl-3-isobutylxanthine co-treated with Indomethacin co-treated with bisphenol F] results in decreased expression of PNPLA3 mRNA (PMID 28628672)
- [INS protein co-treated with Dexamethasone co-treated with 1-Methyl-3-isobutylxanthine co-treated with Indomethacin co-treated with bisphenol F] results in decreased expression of POFUT2 mRNA (PMID 28628672)
- [INS protein co-treated with Dexamethasone co-treated with 1-Methyl-3-isobutylxanthine co-treated with Indomethacin co-treated with bisphenol F] results in decreased expression of POM121 mRNA (PMID 28628672)
- [INS protein co-treated with Dexamethasone co-treated with 1-Methyl-3-isobutylxanthine co-treated with Indomethacin co-treated with bisphenol F] results in decreased expression of POTEF mRNA (PMID 28628672)
- [INS protein co-treated with Dexamethasone co-treated with 1-Methyl-3-isobutylxanthine co-treated with Indomethacin co-treated with bisphenol F] results in decreased expression of PPIA mRNA (PMID 28628672)
- [INS protein co-treated with Dexamethasone co-treated with 1-Methyl-3-isobutylxanthine co-treated with Indomethacin co-treated with bisphenol F] results in decreased expression of PPIP5K1 mRNA (PMID 28628672)
- [INS protein co-treated with Dexamethasone co-treated with 1-Methyl-3-isobutylxanthine co-treated with Indomethacin co-treated with bisphenol F] results in decreased expression of PPP1CA mRNA (PMID 28628672)
